MNXR180012: R05511_c

Reaction: 2-chloromaleylacetic acid + ADP = trans-2-chloro-4-carboxymethylenebut-2-en-1,4-olide + H2O
Not balanced or not checked.
Compounds:
- 2-chloromaleylacetic acid (MNXM34930; chebi:28489), C6H5ClO5, charge 0, SMILES O=C(O)CC(=O)/C=C(/Cl)C(=O)O
- ADP (MNXM40333; chebi:456216), C10H12N5O10P2, charge -3, SMILES NC1=NC=NC2=C1N=CN2[C@@H]1O[C@H](COP(=O)([O-])OP(=O)([O-])[O-])[C@@H](O)[C@H]1O
- trans-2-chloro-4-carboxymethylenebut-2-en-1,4-olide (MNXM732938; chebi:57891), C6H2ClO4, charge -1, SMILES O=C([O-])/C=C1/C=C(Cl)C(=O)O1
- H2O (WATER; mnx:WATER), H2O, charge 0, SMILES [H]O[H]
EC numbers: 3.1.1.45 (carboxymethylenebutenolidase)

The same reaction in each source database:
- ModelSEED rxn31706 (R05511_c): H2O + cis-2-Chlorodienelactone = ADP + 2-Chloromaleylacetate
